zic6 (ZFIN:ZDB-GENE-061207-1)
GO-CAM causal activity model. Organism: Danio rerio.

Annotated activities:
- zic6 acts causally upstream of or within spinal cord development [mutant phenotype: PMID 23409159]